Curated chemical-gene interactions, Comparative Toxicogenomics Database
Organism: organism not stated

Interactions in context:
- [butylparaben co-treated with propylparaben] promotes the reaction [the compound inhibits the reaction [Metribolone results in increased activity of AR protein]] (PMID 20132345)
- the compound inhibits the reaction [Metribolone results in increased activity of AR protein] (PMID 20132345)

Compound: isobutyl-4-hydroxybenzoate (MeSH C045922)
